Reaction: (Z)-2-Methylbutanal oxime + NADPH + H+ + Oxygen <=> (2R)-2-Hydroxy-2-methylbutanenitrile + NADP+ + 2 H2O
KEGG reaction R10036

[Equation]
(Z)-2-Methylbutanal oxime + NADPH + H+ + Oxygen <=> (2R)-2-Hydroxy-2-methylbutanenitrile + NADP+ + 2 H2O

[Compounds]
H2O (C00001, H2O)
NADPH (C00005, C21H30N7O17P3)
NADP+ (C00006, C21H29N7O17P3)
Oxygen (C00007, O2)
H+ (C00080, H)
(2R)-2-Hydroxy-2-methylbutanenitrile (C18796, C5H9NO)
(Z)-2-Methylbutanal oxime (C20312, C5H11NO)

[Substrate-product pairs]
NADPH / NADP+ (RC00001)
(2R)-2-Hydroxy-2-methylbutanenitrile / (Z)-2-Methylbutanal oxime (RC03031)

[Pathways]
Cyanoamino acid metabolism (map00460)

[Comment]
CYP736A2
